Organism: Homo sapiens

Receptors in cell-cell communication lists:
FGFR1-4: listed by Kirouac 2010

Ligand: fibroblast growth factor 18 (FGF18)